POU3F3
Type: protein
Organism: Homo sapiens
Identifier: P20264
Protein name: POU domain, class 3, transcription factor 3

Curated causal relations that act on it:
POU3F4 (POU domain, class 3, transcription factor 4) up-regulates the activity of POU3F3 by binding.
  Evidence (PMID 9105675; in vitro): POU proteins (Brain-1, Brain-2, Brain-4 and SCIP) serve as transcriptional transactivators. if they were to form homomeric and heteromeric complexes with each other, depending on the particular combination, they might have different DNA-binding specificities and, thus, activate different genes.